A compound

[Properties]
  Formula: C88H178NO9P
  Exact mass: 1424.3239
  Mol weight: 1425.33

[Classification]
  Lipids > GP  Glycerophospholipids > GP18 Di-glycerol tetraether phospholipids (caldarchaeols)

Name of this compound: sn-Caldarchaeo-1-phosphoethanolamine
KEGG compound C13896

[Cross-references]
  PubChem: 854141
  ChEBI: 35098
  LIPIDMAPS: LMGP18000001
  3DMET: B05676
  NIKKAJI: J2.787.089I
